MNXR132231: geranylgeranyl diphosphate synthase

Reaction: (2E)-geranyl diphosphate (MNXM100) + 2 isopentenyl diphosphate (MNXM83) = 2 diphosphate (MNXM11) + (2E,6E,10E)-geranylgeranyl diphosphate (MNXM728266)
Mass and charge balanced.
Compounds:
- (2E)-geranyl diphosphate (MNXM100; chebi:58057), C10H17O7P2, charge -3, SMILES CC(C)=CCC/C(C)=C/COP(=O)([O-])OP(=O)([O-])[O-]
- isopentenyl diphosphate (MNXM83; chebi:128769), C5H9O7P2, charge -3, SMILES C=C(C)CCOP(=O)([O-])OP(=O)([O-])[O-]
- diphosphate (MNXM11; chebi:33019), HO7P2, charge -3, SMILES [H]OP(=O)([O-])OP(=O)([O-])[O-]
- (2E,6E,10E)-geranylgeranyl diphosphate (MNXM728266; chebi:58756), C20H33O7P2, charge -3, SMILES CC(C)=CCC/C(C)=C/CC/C(C)=C/CC/C(C)=C/COP(=O)([O-])OP(=O)([O-])[O-]
EC numbers: 2.5.1.29 (geranylgeranyl diphosphate synthase)

The same reaction in each source database:
- SABIO-RK 13678: 2 Isopentenyl diphosphate + Geranyl diphosphate = 2 Diphosphate + Geranylgeranyl diphosphate
